Role of ABL in ROBO-SLIT signaling

Organism: Homo sapiens
Source: Reactome R-HSA-428890

ABL (ABL1 or ABL2) plays a dual role in the ROBO pathway. As a key enzymatic component in the signaling pathway, ABL supports repellent signaling (by recruiting the necessary actin binding proteins) and also feeds back on the receptor (by down regulating through phosphorylation) to adjust the sensitivity of the pathway.
ABL cooperates with multiple effectors, including the actin binding protein Capulet (Capt) and Orbit/MAST/CLASP, suggesting that ABL simultaneously coordinates the dynamics of two major cytoskeletal systems to achieve growth cone repellent guidance.
References, PMID: 15207236, 12441051, 15207230

Parent pathway: Signaling by ROBO receptors

Steps in order:

1. Interaction of ABL with ROBO1:SLIT2
Reaction: ROBO1:SLIT2 [plasma membrane] + ABL [cytosol] -> SLIT2:ROBO1:ABL [plasma membrane]
ABL (ABL1 or ABL2) binds directly, via its SH3 domain, to the CC3 motif in the cytoplasmic domain of human ROBO1 (Bashaw et al. 2000).
Where:
  ROBO1:SLIT2 = complex of ROBO1, SLIT2(31-1529)
  ABL = any of ABL1, ABL2
  SLIT2:ROBO1:ABL = complex of ROBO1:SLIT2, ABL
References, PMID: 10892742
Follows, from another pathway: ROBO1 binds SLIT2 (in Signaling by ROBO receptors)
Followed by: step 3, step 4, step 2

2. Recruitment of CAP to ABL
Reaction: Adenylyl cyclase-associated proteins [cytosol] + SLIT2:ROBO1:ABL [plasma membrane] -> SLIT2:ROBO1:ABL:CAP [plasma membrane]
ABL (ABL1 or ABL2) associated with the complex of ROBO1, SLIT2, and glypican-1 (GPC1) at the plasma membrane binds CAP (CAP1 or CAP2) and regulates its activity to inhibit net actin assembly. Studies of CAP homologs from yeast, Dictyostelium, mouse, pig, and human suggest that the C-terminal actin binding domain acts to sequester actin monomers to prevent actin polymerization (Wills et al. 2002).
Where:
  Adenylyl cyclase-associated proteins = any of CAP1, CAP2
  SLIT2:ROBO1:ABL:CAP = complex of Adenylyl cyclase-associated proteins, SLIT2:ROBO1:ABL
References, PMID: 12441051

3. Phosphorylation of ROBO1 by ABL kinase
Reaction: SLIT2:ROBO1:ABL [plasma membrane] + ATP [cytosol] -> SLIT2:p-Y1073-ROBO1:ABL [plasma membrane] + ADP [cytosol]
Catalyst: SLIT2:ROBO1:ABL [plasma membrane], protein tyrosine kinase activity (active unit: ABL) (EC 2.7.10.2)
ABL kinase (ABL1 or ABL2) phosphorylates the tyrosine residue Y1073 of the conserved CC1 motif (PTPYATT) in human ROBO1 (Bashaw et al. 2000).
Where:
  SLIT2:p-Y1073-ROBO1:ABL = complex of p-Y1073-ROBO1:SLIT2, ABL
  p-Y1073-ROBO1:SLIT2 = complex of SLIT2(31-1529), p-Y1073-ROBO1
  p-Y1073-ROBO1: with O4'-phospho-L-tyrosine at 1073
References, PMID: 10892742

4. Activation of CLASP
Reaction: CLASP [cytosol] + SLIT2:ROBO1:ABL [plasma membrane] -> SLIT2:ROBO1:ABL:CLASP [plasma membrane]
CLASP (CLASP1 or CLASP2) acts positively downstream of ABL (ABL1 or ABL2) as part of the repellent response initiated by activation of ROBO1. CLASP is spatially positioned to interact with ROBO receptors. SLIT mediated repulsion results in activation of CLASP, presumably through its phosphorylation by the ABL kinase. Activation of CLASP in turn results in inhibition of microtubule polymerization on the side of the growth cone receiving the repulsive signal and consequently the growth cone turns to the opposite side. A direct link between ABL and CLASP, notably the mechanism of CLASP activation, has not been demonstrated, however (Wills et al. 2002, Lee et al. 2004, Kalil and Dent 2004).
Where:
  CLASP = any of Clasp1, Clasp2
  SLIT2:ROBO1:ABL:CLASP = complex of CLASP, SLIT2:ROBO1:ABL
References, PMID: 15207236, 12441051, 15207230

Genes (8): ABL1, ABL2, CAP1, CAP2, CLASP1, CLASP2, ROBO1, SLIT2